# MATK
Organism: Homo sapiens
Identifier: P42679
Protein name: Megakaryocyte-associated tyrosine-protein kinase

Regulation collected from pathway and interaction resources:
- ERBB2 (Receptor tyrosine-protein kinase erbB-2) acts on MATK [DOMINO, HINT, HPRD, Lit-BM-17, PhosphoPoint, SPIKE, Wang; PMID 16273093, 12122014, 9461599]
- KIT (Mast/stem cell growth factor receptor Kit) acts on MATK [BioGRID, CancerCellMap, Cui2007, HINT, HPRD, NetPath, PhosphoPoint, SPIKE, Wang; PMID 9038210, 7536744, 10022833]
- LYN (Tyrosine-protein kinase Lyn) acts on MATK [HPRD, PhosphoPoint; PMID 1722201, 9171348]
- NTRK1 (High affinity nerve growth factor receptor) activates MATK [HPRD, KEGG, Lit-BM-17, PhosphoPoint, SignaLink3, Wang; PMID 10329710, 23331499]
- SRC (Proto-oncogene tyrosine-protein kinase Src) acts on MATK [HPRD, PhosphoPoint, SPIKE; PMID 7530249, 16189514]
- ATM (Serine-protein kinase ATM) acts on MATK [SPIKE; PMID 17525332]
- MYC (Myc proto-oncogene protein) activates MATK [SPIKE; PMID 17093053]
- Signalling regulators without a cited paper, each activates MATK: KITLG [Wang]
- Binding partners, no direction known: LRRK2 [IntAct, Lit-BM-17; PMID 24510904, 24947832]

Intercellular roles and location: intracellular, receptor
NetPath pathways: Kit Receptor
SignaLink pathways: Receptor tyrosine kinase